Organism: Homo sapiens
Category: Metabolite Pathway / Metabolic

## Proteins
Solute carrier organic anion transporter family member 1B1 (SLCO1B1, Q9Y6L6)

## Compounds and other labels in the diagram
Liver

## Summary
Parecoxib is a drug that is not metabolized by the human body as determined by current research and biotransformer analysis. Parecoxib passes through the liver and is then excreted from the body mainly through the kidney.

## References
PMID 29126136, PMID 10358072, PMID 10601278, PMID 10644574

Pathway: Parecoxib Drug Metabolism (SMP0130810, PW132478)